# Nicomorphine hydrochloride
KEGG drug D08273
Also called: Vilan (TN)

Properties:
  Formula: C29H25N3O5. HCl
  Exact mass: 531.1561
  Mol weight: 531.98

Efficacy:
  Analgesic (narcotic)

Targets:
  OPRM1

Pathways of the targets:
  Neuroactive ligand-receptor interaction (hsa04080)

Class:
  Analgesic
  DG01984  Opioid analgesics

Classification:
  Anatomical Therapeutic Chemical (ATC) classification > N NERVOUS SYSTEM > N02 ANALGESICS > N02A OPIOIDS > N02AA Natural opium alkaloids > N02AA04 Nicomorphine
  Drug groups > Analgesic > DG01984  Opioid analgesics > DG00812  Nicomorphine
  Target-based classification of drugs > G Protein-coupled receptors > Rhodopsin family > Opioid > OPRM1
  Narcotics and psychotropics in Japan [br08308.html] > Narcotics by Control Act Article 2 Table 1 (76 substances)

Comment:
  Opium alkaloid
  Active form of prodrug: Morphine
  ATC code: N02AA04
  Chemical structure group: DG00812

Cross-references:
  CAS: 12040-41-4
  PubChem: 96024960
  LigandBox: D08273
  NIKKAJI: J311.608E
